One subsystem of iND750, a genome-scale metabolic model of Saccharomyces cerevisiae S288C: 9 reactions and 13 genes.

1. Acetyl-CoA hydrolase, EC 3.1.2.1
   Acetate + Coenzyme A + H+ => Acetyl-CoA + H2O  (cytosol)
   Genes: ACH1 [YBL015W]

2. Acetyl-CoA synthetase, EC 6.2.1.1
   Acetate + ATP + Coenzyme A => Acetyl-CoA + AMP + Diphosphate  (cytosol)
   Genes: ACS2 [YLR153C]

3. Acetyl CoA synthetase, EC 6.2.1.1
   Acetate + ATP + Coenzyme A => Acetyl-CoA + AMP + Diphosphate  (mitochondria)
   Genes: ACS1 [YAL054C]

4. Homocitrate synthase
   Acetyl-CoA + 2-Oxoglutarate + H2O => Coenzyme A + H+ + 2 Hydroxybutane 1 2 4 tricarboxylate  (mitochondria)

5. Acetyl CoA synthetase, EC 6.2.1.1
   Acetate + ATP + Coenzyme A => Acetyl-CoA + AMP + Diphosphate  (peroxisome/glyoxysome)
   Genes: ACS1 [YAL054C]

6. Alcohol dehydrogenase (ethanol), EC 1.1.1.71, 1.1.1.1
   Ethanol + Nicotinamide adenine dinucleotide <=> Acetaldehyde + H+ + Nicotinamide adenine dinucleotide - reduced  (cytosol)
   Genes: SFA1 [YDL168W] or ADH5 [YBR145W] or ADH2 [YMR303C] or ADH1 [YOL086C] or ADH4 [YGL256W]

7. Formaldehyde dehydrogenase, EC 1.1.1.284, 1.2.1.1
   Formaldehyde + Reduced glutathione + Nicotinamide adenine dinucleotide <=> S-Formylglutathione + H+ + Nicotinamide adenine dinucleotide - reduced  (cytosol)
   Genes: SFA1 [YDL168W]

8. Homocitrate synthase
   Acetyl-CoA + 2-Oxoglutarate + H2O => Coenzyme A + H+ + 2 Hydroxybutane 1 2 4 tricarboxylate  (nucleus)
   Genes: LYS20 [YDL182W] or LYS21 [YDL131W]

9. Pyruvate decarboxylase, EC 4.1.1.1
   H+ + Pyruvate => Acetaldehyde + CO2  (cytosol)
   Genes: PDC5 [YLR134W] or PDC6 [YGR087C] or PDC1 [YLR044C]

Subsystem: Pyruvate Metabolism